Myoadenylate Deaminase Deficiency
Source: PathBank, through Pathway Commons. Organism: Homo sapiens.
Genes (42): ADA, ADCY2, ADSL, ADSS1, ADSS2, AK1, AMPD1, APRT, ATAD1, ATIC, DGUOK, ENTPD5, ENTPD8, GART, GDA, GMPR, GMPS, GNAS, GUCY1A2, GUCY1B1, GUK1, HPRT1, IMPDH1, ITPA, NME6, NT5C2, NUDT2, NUDT5, PAICS, PDE10A, PDE4D, PFAS, PNP, PPAT, PRKAR1A, PRKAR1B, PRKAR2A, PRKAR2B, PRPS1L1, RRM1, RRM2, XDH
Small molecules (61): 10-formyltetrahydrofolic acid; 2',3'-cyclic GMP; 2'-deoxyadenosine; 2'-deoxyadenosine 5'-monophosphate; 2'-deoxyguanosine; 2'-deoxyguanosine 5'-monophosphate; 2'-deoxyinosine; 2-deoxy-D-ribofuranose 1-phosphate; 2-formamido-N(1)-(5-phospho-D-ribosyl)acetamidine; 3',5'-cyclic AMP; 5'-Phosphoribosyl-N-formylglycinamide; 5'-xanthylic acid; 5,6,7,8-tetrahydrofolic acid; 5-O-phosphono-alpha-D-ribofuranosyl diphosphate; 5-amino-1-(5-phospho-D-ribosyl)imidazole; 5-amino-1-(5-phospho-D-ribosyl)imidazole-4-carboxylic acid; 5-aminoimidazole-4-carboxamide; 5-formamido-1-(5-phospho-D-ribosyl)imidazole-4-carboxamide; 5-phospho-beta-D-ribosylamine; 7,9-dihydro-1H-purine-2,6,8(3H)-trione; 9H-xanthine; ADP; ADP-D-ribose; AICA ribonucleotide; ATP; D-ribofuranose 5-phosphate; GDP; GTP; IDP; IMP; ITP; L-aspartic acid; L-glutamic acid; L-glutamine; N(1)-(5-phospho-D-ribosyl)glycinamide; N(6)-(1,2-dicarboxyethyl)-AMP; P(1),P(4)-bis(5'-guanosyl) tetraphosphate; SAICAR; adenine; adenosine; adenosine 5'-monophosphate; alpha-D-ribose 1-phosphate; ammonia; carbon dioxide; dADP; dATP; dGDP; dGTP; diphosphate(4-); fumaric acid; glycine; guanine; guanosine; guanosine 5'-monophosphate; hydrogen peroxide; hypoxanthine; inosine; phosphate(3-); phosphoric acid; water; xanthosine
These relations were computed from reaction records, so a cited paper may support only one of the underlying steps.

Network:
- ADCY2 changes the state of PRKAR1A, PRKAR1B, PRKAR2A, PRKAR2B [PMID 1677768, 2001286, 2114169, 3104109, 6328915, 7589461 and 23 more].
- GNAS changes the state of PRKAR1A, PRKAR1B [PMID 1677768, 2001286, 2114169, 3104109, 6328915, 7589461 and 26 more]; PRKAR2A, PRKAR2B [PMID 1677768, 2001286, 2114169, 3104109, 6328915, 7589461 and 23 more].
- ADA catalyses a step that precedes the step catalysed by AMPD1, GMPS, NT5C2; GMPR [PMID 6947796, 12381379]; PNP [PMID 114517, 1384322, 2104852, 3029074, 3182793, 6087295 and 7 more].
- Each of ADCY2, GNAS catalyses a step that precedes the step catalysed by PDE4D [PMID 1677768, 2001286, 2114169, 3104109, 6328915, 7589461 and 28 more].
- ADSL catalyses a step that precedes the step catalysed by ADSS1, ADSS2, APRT, PAICS, PRPS1L1; AK1 [PMID 1302001, 2004782, 16973378]; AMPD1 [PMID 1302001, 1400401, 1429593, 2004782, 2345176, 8366112 and 3 more]; ATIC [PMID 1302001, 2004782, 8366112, 8567683, 9378707, 10958654 and 5 more].
- ADSS1 catalyses a step that precedes the step catalysed by ADSL [PMID 1592113, 8366112, 10958654, 15786719, 16973378]; AMPD1, ATIC, GMPR, HPRT1, IMPDH1, NT5C2, PAICS.
- ADSS2 catalyses a step that precedes the step catalysed by ADSL [PMID 1302001, 1592113, 2004782, 2004783, 8366112, 10958654 and 2 more]; AMPD1, ATIC, GMPR, HPRT1, IMPDH1, NT5C2, PAICS.
- AK1 catalyses a step that precedes the step catalysed by GUK1, NME6; NT5C2 [PMID 11133996].
- AMPD1 catalyses a step that precedes the step catalysed by ADA, ADSL, AK1, APRT, GMPR, GMPS, HPRT1, PRPS1L1; ADSS1 [PMID 1429593, 1592113, 9857047, 15786719]; ADSS2 [PMID 1400401, 1429593, 1592113, 2004783, 2345176, 9857047 and 1 more]; ATIC [PMID 1400401, 2345176, 9378707, 11948179, 14966129]; IMPDH1 [PMID 1400401, 1429593, 2345176, 2902093, 7763314, 7903306 and 2 more]; NT5C2 [PMID 1383219, 1400401, 1429593, 2159925, 2345176, 2549385 and 7 more].
- APRT catalyses a step that precedes the step catalysed by ADSL, ATIC, GDA, GMPR, GUK1, HPRT1, PNP, PPAT, PRPS1L1; AK1 [PMID 7056730, 14674717, 15196008]; AMPD1 [PMID 457664, 1400401, 1429593, 2345176, 7056730, 9857047 and 3 more]; NT5C2 [PMID 7056730, 11133996, 14674717, 15196008].
- ATIC catalyses a step that precedes the step catalysed by ADSL, AMPD1, APRT, GART, HPRT1; ADSS1 [PMID 1592113, 8567683, 11096114, 11948179, 15786719, 18388293]; ADSS2 [PMID 1592113, 2004783, 8567683, 9378707, 11096114, 11948179 and 3 more]; GMPR [PMID 11948179]; IMPDH1 [PMID 2902093, 7763314, 7903306, 8567683, 9378707, 11096114 and 4 more]; NT5C2 [PMID 1383219, 2159925, 2549385, 2848805, 8567683, 9378707 and 9 more].
- ENTPD8 catalyses a step that precedes the step catalysed by ADSS1, ADSS2, AMPD1, ATIC, GMPR, HPRT1, IMPDH1, NT5C2.
- GART catalyses a step that precedes the step catalysed by ATIC; PFAS [PMID 2147474, 8110788, 11381136, 12450384, 18388293].
- GDA catalyses a step that precedes the step catalysed by ADA, AMPD1, GMPS, HPRT1; GMPR [PMID 2372926, 3966794, 10075721, 20023034]; PNP [PMID 6087295, 9305963, 10075721].
- GMPR catalyses a step that precedes the step catalysed by ADA, AMPD1, APRT, GMPS, HPRT1; ADSS1 [PMID 218932, 1592113, 12009299, 15786719, 16359702]; ADSS2 [PMID 218932, 1592113, 8188226, 12009299, 15786719, 16359702]; ATIC [PMID 8188226, 9378707, 11948179, 12009299, 14966129]; GUK1 [PMID 8663313]; IMPDH1 [PMID 218932, 7903306, 8188226, 12009299, 16359702, 16464785]; NT5C2 [PMID 218932, 1383219, 2159925, 2549385, 2848805, 8188226 and 7 more].
- GMPS catalyses a step that precedes the step catalysed by ADSL, APRT, HPRT1, PPAT, PRPS1L1; AK1 [PMID 8089153]; AMPD1 [PMID 1400401, 1429593, 2345176, 7706277, 8089153, 9857047 and 1 more]; GMPR [PMID 218932, 7706277, 8089153, 8188226, 12009299, 16359702]; GUK1 [PMID 197968, 211390, 8089153, 8663313, 17277075, 23816837]; NT5C2 [PMID 8089153, 8450671, 10766785, 11133996].
- Each of GUCY1A2, GUCY1B1 catalyses a step that precedes the step catalysed by PDE10A [PMID 1352257, 1356371, 7601467, 7761400, 7777544, 7954658 and 31 more].
- GUK1 catalyses a step that precedes the step catalysed by APRT, HPRT1; GMPR [PMID 8188226, 12009299]; NME6 [PMID 8663313]; NT5C2 [PMID 8450671, 10899995].
- HPRT1 catalyses a step that precedes the step catalysed by ADSS1 [PMID 6093778, 9132023, 15786719]; ADSS2 [PMID 1592113, 2004783, 3008106, 6093778, 6853490, 9132023]; AMPD1, APRT, GDA, GMPS, PNP, PPAT, PRPS1L1; ATIC [PMID 3008106, 6853490, 9378707, 11948179, 14966129]; GMPR [PMID 3008106, 6093778, 6853490, 8188226, 9132023, 12009299]; GUK1 [PMID 3008106, 6853490, 8663313, 9132023]; IMPDH1 [PMID 942489, 2902093, 3008106, 5767308, 6093778, 6853490 and 3 more]; NT5C2 [PMID 3008106, 6093778, 6853490, 8450671, 9132023, 10766785 and 1 more].
- IMPDH1 catalyses a step that precedes the step catalysed by GMPS [PMID 942489, 2902093, 7706277, 7763314, 7903306, 8089153 and 2 more]; HPRT1; NT5C2 [PMID 2848805, 2902093, 7763314, 15699053, 16464785].
- ITPA catalyses a step that precedes the step catalysed by ADSS1, ADSS2 [PMID 1592113, 11278832, 15786719, 20081199]; AMPD1, APRT, GMPR, GUK1, HPRT1; ATIC [PMID 9378707, 11278832, 11948179, 14966129]; IMPDH1 [PMID 7903306, 11278832, 16464785, 20081199]; NT5C2 [PMID 1383219, 2159925, 2549385, 2848805, 11133996, 11278832 and 8 more].
- NME6 catalyses a step that precedes the step catalysed by ADCY2, AK1, GNAS, GUK1, PRPS1L1; ENTPD8 [PMID 31912, 237878, 1968061, 3511062, 4380255, 8981046 and 3 more]; GUCY1A2, GUCY1B1 [PMID 1352257, 7601467, 7761400, 7777544, 7954658, 8838319 and 8 more]; ITPA [PMID 7050910, 10727395, 11278832].
- NT5C2 catalyses a step that precedes the step catalysed by ADA [PMID 280136, 2159925, 6947796, 8450671, 11133996, 12381379 and 2 more]; AK1, GUK1; PNP [PMID 114517, 2159925, 2737800, 2848805, 6087295, 8450671 and 8 more].
- NUDT2 catalyses a step that precedes the step catalysed by APRT, GMPR, HPRT1; GUK1 [PMID 8663313]; NT5C2 [PMID 7767787, 9479504, 10766785, 11133996].
- NUDT5 catalyses a step that precedes the step catalysed by ADSL, APRT; AK1 [PMID 10567213, 10722730, 12717453]; AMPD1 [PMID 1400401, 1429593, 2345176, 9857047, 10567213, 10722730 and 5 more]; PRPS1L1 [PMID 4328836, 17052728, 18462755, 21389046, 25692488, 27257257].
- PAICS catalyses a step that precedes the step catalysed by ADSL [PMID 1302001, 2004782, 2183217, 2253271, 8366112, 10958654 and 3 more]; ADSS1; ADSS2 [PMID 1592113].
- PDE10A catalyses a step that precedes the step catalysed by APRT, HPRT1; GMPR [PMID 218932, 8188226, 8557689, 8786098, 8884271, 9210593 and 16 more]; GUK1 [PMID 8663313, 8786098, 8884271, 9210593, 9419816, 9624146 and 11 more]; NT5C2 [PMID 8450671, 8786098, 8884271, 9210593, 9419816, 9624146 and 21 more].
- PDE4D catalyses a step that precedes the step catalysed by ADSL, APRT, PRPS1L1; AK1 [PMID 8884271, 9210593, 9419816, 10725373, 10872825, 10906126 and 13 more]; AMPD1 [PMID 1400401, 1429593, 2345176, 8562305, 8884271, 9102399 and 26 more].
- PFAS catalyses a step that precedes the step catalysed by PPAT.
- PNP catalyses a step that precedes the step catalysed by ADA [PMID 6087295, 9305963, 12381379, 15016824]; APRT [PMID 6087295, 9305963, 14674717, 15196008]; GDA [PMID 114517, 2104852, 2372926, 3029074, 3966794, 6087295 and 5 more]; HPRT1 [PMID 114517, 3008106, 6087295, 6093778, 6853490, 9132023 and 3 more]; NT5C2.
- PPAT catalyses a step that precedes the step catalysed by APRT, GMPS, HPRT1, PFAS, PRPS1L1; GART [PMID 762062, 2147474, 2183217, 4348202, 4726295, 8106516 and 3 more].
- PRPS1L1 catalyses a step that precedes the step catalysed by ADCY2, ADSL, AK1, GNAS; AMPD1 [PMID 1429593, 4328836, 9857047]; APRT [PMID 457664, 865583, 1746557, 3343350, 4328836, 7056730 and 3 more]; HPRT1 [PMID 1282899, 2738157, 4328836, 5767308, 6093778, 6300847 and 3 more]; PPAT [PMID 762062, 4328836, 4348202, 4726295, 8106516, 8380692 and 1 more].
- 5'-Phosphoribosyl-N-formylglycinamide is consumed under control of PFAS.
- water is consumed under control of ATAD1, ENTPD8; ENTPD5 [PMID 8955160, 9676430]; ITPA [PMID 10727395].
- ATP is consumed under control of ADCY2 [PMID 7814360, 12834807, 14734786]; ATAD1, GNAS, NME6, PRPS1L1.
- Each of glycine, N(1)-(5-phospho-D-ribosyl)glycinamide, 2-formamido-N(1)-(5-phospho-D-ribosyl)acetamidine is consumed under control of GART.
- 10-formyltetrahydrofolic acid is consumed under control of ATIC, GART.
- 5'-xanthylic acid is consumed under control of GMPS, HPRT1, NT5C2.
- P(1),P(4)-bis(5'-guanosyl) tetraphosphate is consumed under control of NUDT2 [PMID 7487923, 15596429].
- N(6)-(1,2-dicarboxyethyl)-AMP is consumed under control of ADSL, ADSS1, ADSS2.
- GTP is consumed under control of ENTPD8, GUCY1A2, ITPA, NME6; GUCY1B1 [PMID 22171090].
- L-glutamic acid is consumed under control of PPAT.
- adenosine 5'-monophosphate is consumed under control of ADSL, AK1, APRT, ENTPD5, PRPS1L1; AMPD1 [PMID 1400401, 2345176].
- ITP is consumed under control of ENTPD8, ITPA, NME6.
- ammonia is consumed under control of ADA, AMPD1, GMPR, GMPS.
- dADP is consumed under control of AK1, ENTPD5, NME6, RRM1, RRM2.
- 2'-deoxyguanosine 5'-monophosphate is consumed under control of DGUOK, GUK1, NT5C2.
- guanine is consumed under control of APRT; GDA [PMID 2372926, 3966794, 10075721, 19470646]; HPRT1 [PMID 1282899, 2738157, 3008106, 6300847, 6853490, 9132023 and 2 more]; PNP [PMID 6087295, 9305963].
- dATP is consumed under control of NME6.
- Each of alpha-D-ribose 1-phosphate, 2-deoxy-D-ribofuranose 1-phosphate is consumed under control of PNP.
- adenosine is consumed under control of ADA [PMID 2166947, 2783588, 3182793, 6947796, 12381379, 15016824 and 2 more]; PNP [PMID 6087295, 9305963].
- adenine is consumed under control of APRT [PMID 457664, 865583, 1746557, 3343350, 7056730, 7915931 and 4 more]; PNP [PMID 6087295, 9305963].
- guanosine is consumed under control of PNP [PMID 114517, 1384322, 2104852, 3029074, 6087295, 6771276 and 1 more].
- ADP is consumed under control of ENTPD5 [PMID 8955160, 9676430]; GUK1, NME6.
- ADP-D-ribose is consumed under control of NUDT5.
- L-aspartic acid is consumed under control of ADSS1, ADSS2, PAICS.
- 5-O-phosphono-alpha-D-ribofuranosyl diphosphate is consumed under control of APRT, HPRT1, PPAT, PRPS1L1.
- 2'-deoxyguanosine is consumed under control of DGUOK [PMID 2845866, 6295492, 8692979, 11427893]; NT5C2; PNP [PMID 1384322, 2104852, 3029074, 6087295, 6771276, 9305963 and 1 more].
- IMP is consumed under control of ADSS1, ADSS2, AMPD1, ATIC, GMPR, HPRT1, IMPDH1, NT5C2.
- 2'-deoxyadenosine is consumed under control of ADA [PMID 2166947, 2783588, 3182793, 6947796, 12381379, 15016824]; NT5C2; PNP [PMID 6087295, 9305963].
- guanosine 5'-monophosphate is consumed under control of APRT, GMPR, GUK1, HPRT1, NT5C2.
- hypoxanthine is consumed under control of HPRT1 [PMID 1282899, 2738157, 3008106, 6093778, 6300847, 6853490 and 3 more]; PNP [PMID 6087295, 9305963, 14706628]; XDH [PMID 2610112, 7929072, 8670112, 17301077, 18538891, 18538892 and 1 more].
- 3',5'-cyclic AMP is consumed under control of PDE4D.
- GDP is consumed under control of ENTPD5, GUK1, NME6.
- inosine is consumed under control of PNP [PMID 114517, 1384322, 2104852, 3029074, 6087295, 6771276 and 2 more].
- 9H-xanthine is consumed under control of HPRT1; PNP [PMID 6087295, 9305963]; XDH [PMID 6094556, 8670112, 12637268, 17301077, 23203137].
- 2'-deoxyadenosine 5'-monophosphate is consumed under control of AK1, NT5C2.
- IDP is consumed under control of ENTPD8, NME6.
- fumaric acid is consumed under control of ADSL.
- L-glutamine is consumed under control of PFAS; PPAT [PMID 8106516, 8380692, 9108165].
- xanthosine is consumed under control of PNP [PMID 6087295, 9305963, 12180982].
- SAICAR is consumed under control of ADSL, PAICS.
- phosphate(3-) is consumed under control of ENTPD5.
- Each of 5-formamido-1-(5-phospho-D-ribosyl)imidazole-4-carboxamide, 5,6,7,8-tetrahydrofolic acid is consumed under control of ATIC.
- AICA ribonucleotide is consumed under control of ADSL, APRT, ATIC.
- 5-aminoimidazole-4-carboxamide is consumed under control of APRT.
- 2',3'-cyclic GMP is consumed under control of PDE10A.
- Each of 5-amino-1-(5-phospho-D-ribosyl)imidazole-4-carboxylic acid, 5-amino-1-(5-phospho-D-ribosyl)imidazole is consumed under control of PAICS.
- dGDP is consumed under control of GUK1, NME6, RRM1, RRM2.
- 2'-deoxyinosine is consumed under control of ADA; PNP [PMID 1384322, 2104852, 3029074, 6087295, 6771276, 9305963 and 2 more].
- 5-phospho-beta-D-ribosylamine is consumed under control of GART, PPAT.
- D-ribofuranose 5-phosphate is consumed under control of PRPS1L1.
- 5'-Phosphoribosyl-N-formylglycinamide is used to produce 2-formamido-N(1)-(5-phospho-D-ribosyl)acetamidine, L-glutamic acid.
- water is used to produce adenosine 5'-monophosphate [PMID 8955160, 9676430]; ADP, GDP, guanosine 5'-monophosphate, phosphate(3-), phosphoric acid.
- ATP is used to produce 5-O-phosphono-alpha-D-ribofuranosyl diphosphate, ADP, GTP, adenosine 5'-monophosphate, diphosphate(4-), phosphoric acid; 3',5'-cyclic AMP [PMID 6285339, 7814360, 12724328, 12834807, 14734786, 15521361].
- glycine is used to produce N(1)-(5-phospho-D-ribosyl)glycinamide.
- 10-formyltetrahydrofolic acid is used to produce 5'-Phosphoribosyl-N-formylglycinamide, 5,6,7,8-tetrahydrofolic acid, 5-formamido-1-(5-phospho-D-ribosyl)imidazole-4-carboxamide.
- 5'-xanthylic acid is used to produce 5-O-phosphono-alpha-D-ribofuranosyl diphosphate, 9H-xanthine, adenosine 5'-monophosphate, guanosine 5'-monophosphate, xanthosine.
- Each of P(1),P(4)-bis(5'-guanosyl) tetraphosphate, 2',3'-cyclic GMP is used to produce guanosine 5'-monophosphate.
- N(6)-(1,2-dicarboxyethyl)-AMP is used to produce IMP, L-aspartic acid, adenosine 5'-monophosphate, fumaric acid.
- GTP is used to produce 2',3'-cyclic GMP, ATP, guanosine 5'-monophosphate, phosphate(3-); GDP [PMID 8774883, 11604548, 15780592, 17097148, 17604717, 18466115 and 2 more].
- L-glutamic acid is used to produce 5-O-phosphono-alpha-D-ribofuranosyl diphosphate, L-glutamine.
- adenosine 5'-monophosphate is used to produce 5-O-phosphono-alpha-D-ribofuranosyl diphosphate, ATP, D-ribofuranose 5-phosphate, IMP, N(6)-(1,2-dicarboxyethyl)-AMP, ammonia, water; adenine [PMID 692402, 6778226]; ADP [PMID 195572, 8843353, 9434148, 11485571].
- ITP is used to produce ATP, IDP, IMP.
- ammonia is used to produce 2'-deoxyadenosine, adenosine 5'-monophosphate, guanosine 5'-monophosphate.
- dADP is used to produce 2'-deoxyadenosine 5'-monophosphate, ATP, dATP.
- 2'-deoxyguanosine 5'-monophosphate is used to produce 2'-deoxyguanosine, ATP, dGDP.
- guanine is used to produce ammonia, guanosine 5'-monophosphate; 2'-deoxyguanosine, guanosine [PMID 2104852, 3029074, 6087295, 6771276, 9305963]; 9H-xanthine [PMID 10075721, 19470646].
- dATP is used to produce ATP, dADP.
- alpha-D-ribose 1-phosphate is used to produce adenosine, guanosine, inosine, xanthosine.
- adenosine is used to produce ammonia [PMID 15926889, 20147294]; alpha-D-ribose 1-phosphate; adenine [PMID 6087295, 9305963]; inosine [PMID 3182793, 12381379, 15016824, 15926889, 20147294].
- adenine is used to produce adenosine 5'-monophosphate [PMID 692402, 6778226, 14674717, 15196008]; 2'-deoxyadenosine, adenosine [PMID 6087295, 9305963].
- guanosine is used to produce guanine [PMID 2104852, 3029074, 6087295, 6771276, 9305963]; alpha-D-ribose 1-phosphate.
- ADP is used to produce ATP, guanosine 5'-monophosphate; adenosine 5'-monophosphate [PMID 195572, 8843353, 8955160, 9434148, 9676430, 11278936 and 1 more].
- ADP-D-ribose is used to produce D-ribofuranose 5-phosphate, adenosine 5'-monophosphate.
- Each of L-aspartic acid, fumaric acid is used to produce N(6)-(1,2-dicarboxyethyl)-AMP, SAICAR.
- 5-O-phosphono-alpha-D-ribofuranosyl diphosphate is used to produce 5'-xanthylic acid, 5-phospho-beta-D-ribosylamine, AICA ribonucleotide, ATP, D-ribofuranose 5-phosphate, IMP, L-glutamic acid, adenosine 5'-monophosphate, guanosine 5'-monophosphate.
- 2'-deoxyguanosine is used to produce 2'-deoxyguanosine 5'-monophosphate, 2-deoxy-D-ribofuranose 1-phosphate; guanine [PMID 2104852, 3029074, 6087295, 6771276, 9305963].
- IMP is used to produce 5'-xanthylic acid, 5-O-phosphono-alpha-D-ribofuranosyl diphosphate, 5-formamido-1-(5-phospho-D-ribosyl)imidazole-4-carboxamide, N(6)-(1,2-dicarboxyethyl)-AMP, adenosine 5'-monophosphate, guanosine 5'-monophosphate, hypoxanthine, inosine.
- 2'-deoxyadenosine is used to produce 2'-deoxyadenosine 5'-monophosphate, 2-deoxy-D-ribofuranose 1-phosphate, ammonia; adenine [PMID 6087295, 9305963]; 2'-deoxyinosine [PMID 3182793, 12381379, 15016824].
- guanosine 5'-monophosphate is used to produce 5-O-phosphono-alpha-D-ribofuranosyl diphosphate, ADP, GDP, IMP, ammonia, guanine, guanosine.
- hypoxanthine is used to produce hydrogen peroxide [PMID 1643670, 3010873, 8343533, 8670112, 11993848, 17301077 and 3 more]; IMP; 2'-deoxyinosine, inosine [PMID 2104852, 3029074, 6087295, 6771276, 9305963, 14706628]; 9H-xanthine [PMID 1643670, 2713424, 3010873, 8248161, 8343533, 8670112 and 5 more].
- 3',5'-cyclic AMP is used to produce adenosine 5'-monophosphate.
- GDP is used to produce ADP, ATP, guanosine 5'-monophosphate; GTP [PMID 9853756, 11752597, 17084085].
- inosine is used to produce alpha-D-ribose 1-phosphate; hypoxanthine [PMID 2104852, 3029074, 6087295, 6771276, 9305963, 14706628].
- 9H-xanthine is used to produce 5'-xanthylic acid; 7,9-dihydro-1H-purine-2,6,8(3H)-trione [PMID 1643670, 8343533, 8670112, 11246119, 12632927, 12637268 and 5 more]; xanthosine [PMID 6087295, 9305963].
- 2'-deoxyadenosine 5'-monophosphate is used to produce 2'-deoxyadenosine, dADP.
- IDP is used to produce IMP, ITP.
- L-glutamine is used to produce 2-formamido-N(1)-(5-phospho-D-ribosyl)acetamidine, 5-phospho-beta-D-ribosylamine, L-glutamic acid.
- xanthosine is used to produce alpha-D-ribose 1-phosphate; 9H-xanthine [PMID 6087295, 9305963].
- SAICAR is used to produce 5-amino-1-(5-phospho-D-ribosyl)imidazole-4-carboxylic acid, AICA ribonucleotide, ATP, L-aspartic acid, fumaric acid.
- N(1)-(5-phospho-D-ribosyl)glycinamide is used to produce 5'-Phosphoribosyl-N-formylglycinamide, 5,6,7,8-tetrahydrofolic acid.
- phosphate(3-) is used to produce dATP.
- 5-formamido-1-(5-phospho-D-ribosyl)imidazole-4-carboxamide is used to produce 10-formyltetrahydrofolic acid, AICA ribonucleotide, IMP.
- AICA ribonucleotide is used to produce 5,6,7,8-tetrahydrofolic acid, 5-O-phosphono-alpha-D-ribofuranosyl diphosphate, 5-aminoimidazole-4-carboxamide, 5-formamido-1-(5-phospho-D-ribosyl)imidazole-4-carboxamide, SAICAR.
- 2-formamido-N(1)-(5-phospho-D-ribosyl)acetamidine is used to produce 5-amino-1-(5-phospho-D-ribosyl)imidazole.
- 5-aminoimidazole-4-carboxamide is used to produce AICA ribonucleotide.
- 5,6,7,8-tetrahydrofolic acid is used to produce 10-formyltetrahydrofolic acid, AICA ribonucleotide.
- 5-amino-1-(5-phospho-D-ribosyl)imidazole-4-carboxylic acid is used to produce 5-amino-1-(5-phospho-D-ribosyl)imidazole, SAICAR.
- 2-deoxy-D-ribofuranose 1-phosphate is used to produce 2'-deoxyadenosine, 2'-deoxyguanosine, 2'-deoxyinosine.
- 5-amino-1-(5-phospho-D-ribosyl)imidazole is used to produce 5-amino-1-(5-phospho-D-ribosyl)imidazole-4-carboxylic acid.
- dGDP is used to produce 2'-deoxyguanosine 5'-monophosphate, ATP, dGTP.
- 2'-deoxyinosine is used to produce 2'-deoxyadenosine, 2-deoxy-D-ribofuranose 1-phosphate; hypoxanthine [PMID 2104852, 3029074, 6087295, 6771276, 9305963, 14706628].
- 5-phospho-beta-D-ribosylamine is used to produce 5-O-phosphono-alpha-D-ribofuranosyl diphosphate, L-glutamine, N(1)-(5-phospho-D-ribosyl)glycinamide.
- D-ribofuranose 5-phosphate is used to produce 5-O-phosphono-alpha-D-ribofuranosyl diphosphate, adenosine 5'-monophosphate.
- ADA controls production of 2'-deoxyadenosine, ammonia; inosine [PMID 3182793, 6947796, 12381379, 15016824, 16221767]; 2'-deoxyinosine [PMID 3182793, 6947796, 12381379, 15016824].
- ADCY2 controls production of 3',5'-cyclic AMP [PMID 7814360, 12834807, 14734786]; diphosphate(4-).
- ADSL controls production of AICA ribonucleotide, N(6)-(1,2-dicarboxyethyl)-AMP, SAICAR, fumaric acid; adenosine 5'-monophosphate [PMID 1302001, 2004782].
- Each of ADSS1, ADSS2 controls production of IMP, L-aspartic acid, N(6)-(1,2-dicarboxyethyl)-AMP.
- AK1 controls production of 2'-deoxyadenosine 5'-monophosphate, ADP, dADP.
- AMPD1 controls production of IMP, adenosine 5'-monophosphate, ammonia.
- APRT controls production of adenosine 5'-monophosphate [PMID 14674717, 15196008]; 5-O-phosphono-alpha-D-ribofuranosyl diphosphate, 5-aminoimidazole-4-carboxamide, AICA ribonucleotide, adenine, guanine, guanosine 5'-monophosphate.
- ATAD1 controls production of ADP, phosphoric acid.
- ATIC controls production of 10-formyltetrahydrofolic acid, 5,6,7,8-tetrahydrofolic acid, 5-formamido-1-(5-phospho-D-ribosyl)imidazole-4-carboxamide, AICA ribonucleotide, IMP.
- DGUOK controls production of 2'-deoxyguanosine, 2'-deoxyguanosine 5'-monophosphate.
- ENTPD5 controls production of ADP, dATP, guanosine 5'-monophosphate, water; adenosine 5'-monophosphate [PMID 8955160, 9676430].
- ENTPD8 controls production of GDP, IDP, IMP, phosphate(3-).
- GART controls production of 5'-Phosphoribosyl-N-formylglycinamide, 5,6,7,8-tetrahydrofolic acid, 5-amino-1-(5-phospho-D-ribosyl)imidazole, N(1)-(5-phospho-D-ribosyl)glycinamide.
- GDA controls production of ammonia; 9H-xanthine [PMID 2372926, 3966794, 10075721, 19470646].
- GMPR controls production of IMP, ammonia, guanosine 5'-monophosphate.
- GMPS controls production of adenosine 5'-monophosphate [PMID 4073493]; guanosine 5'-monophosphate.
- GNAS controls production of 3',5'-cyclic AMP [PMID 11895442, 12724320, 15598656]; diphosphate(4-).
- Each of GUCY1A2, GUCY1B1 controls production of 2',3'-cyclic GMP.
- GUK1 controls production of 2'-deoxyguanosine 5'-monophosphate, ADP, GDP, dGDP, guanosine 5'-monophosphate.
- HPRT1 controls production of 5'-xanthylic acid, 5-O-phosphono-alpha-D-ribofuranosyl diphosphate, 9H-xanthine, IMP, guanine, guanosine 5'-monophosphate, hypoxanthine.
- IMPDH1 controls production of 5'-xanthylic acid.
- ITPA controls production of IMP, guanosine 5'-monophosphate.
- NME6 controls production of ADP, ATP, GDP, GTP, IDP, ITP, dADP, dATP, dGTP.
- NT5C2 controls production of 2'-deoxyadenosine 5'-monophosphate, 2'-deoxyguanosine 5'-monophosphate; guanosine [PMID 2157703, 2848805, 8450671, 10681516, 10766785, 11083867 and 2 more]; 2'-deoxyguanosine [PMID 2157703, 2848805, 10681516, 10766785, 10899995, 11083867 and 2 more]; 2'-deoxyadenosine [PMID 8450671]; inosine [PMID 1383219, 2157703, 2159925, 2549385, 2848805, 10681516 and 7 more]; xanthosine [PMID 2848805, 15699053].
- Each of NUDT2, PDE10A controls production of guanosine 5'-monophosphate.
- NUDT5 controls production of adenosine 5'-monophosphate [PMID 10567213, 10722730, 12717453]; D-ribofuranose 5-phosphate.
- PAICS controls production of 5-amino-1-(5-phospho-D-ribosyl)imidazole, 5-amino-1-(5-phospho-D-ribosyl)imidazole-4-carboxylic acid, L-aspartic acid, SAICAR.
- PDE4D controls production of adenosine 5'-monophosphate [PMID 8884271, 9210593, 9419816, 10725373, 10872825, 10906126 and 13 more].
- PFAS controls production of 2-formamido-N(1)-(5-phospho-D-ribosyl)acetamidine, L-glutamic acid.
- PNP controls production of guanine [PMID 114517, 2104852, 3029074, 6087295, 6771276, 9305963 and 1 more]; 2-deoxy-D-ribofuranose 1-phosphate, alpha-D-ribose 1-phosphate; 2'-deoxyadenosine, 2'-deoxyguanosine, adenine, adenosine, guanosine, xanthosine [PMID 6087295, 9305963]; hypoxanthine [PMID 114517, 2104852, 3029074, 6087295, 6771276, 9305963 and 2 more]; 2'-deoxyinosine, inosine [PMID 6087295, 9305963, 14706628]; 9H-xanthine [PMID 6087295, 9305963, 12180982].
- PPAT controls production of 5-O-phosphono-alpha-D-ribofuranosyl diphosphate, 5-phospho-beta-D-ribosylamine, L-glutamic acid, L-glutamine.
- PRPS1L1 controls production of 5-O-phosphono-alpha-D-ribofuranosyl diphosphate, ATP, D-ribofuranose 5-phosphate, adenosine 5'-monophosphate.
- Each of RRM1, RRM2 controls production of dADP, dGDP.
- XDH controls production of hydrogen peroxide [PMID 6094556, 8670112, 12637268, 17301077, 18538891, 18538892 and 1 more]; 9H-xanthine [PMID 2610112, 8670112, 17301077, 18538891, 18538892, 23203137]; 7,9-dihydro-1H-purine-2,6,8(3H)-trione [PMID 6094556, 8670112, 9091892, 12637268, 17301077, 19158351 and 2 more].
- 5'-Phosphoribosyl-N-formylglycinamide reacts with L-glutamine.
- water reacts with ADP, ATP, GDP, GTP.
- ATP reacts with D-ribofuranose 5-phosphate, GDP.
- glycine reacts with 5-phospho-beta-D-ribosylamine.
- 10-formyltetrahydrofolic acid reacts with AICA ribonucleotide, N(1)-(5-phospho-D-ribosyl)glycinamide.
- 5'-xanthylic acid reacts with ammonia, diphosphate(4-).
- Each of N(6)-(1,2-dicarboxyethyl)-AMP, adenosine, guanosine, 2'-deoxyguanosine, inosine, xanthosine reacts with phosphate(3-).
- Each of GTP, ITP, 2'-deoxyguanosine 5'-monophosphate, dATP reacts with ADP.
- L-glutamic acid reacts with 5-phospho-beta-D-ribosylamine, diphosphate(4-).
- adenosine 5'-monophosphate reacts with 5-O-phosphono-alpha-D-ribofuranosyl diphosphate, diphosphate(4-), fumaric acid, phosphoric acid.
- ammonia reacts with 2'-deoxyinosine, IMP.
- dADP reacts with ADP, phosphate(3-).
- guanine reacts with 2-deoxy-D-ribofuranose 1-phosphate, 5-O-phosphono-alpha-D-ribofuranosyl diphosphate, alpha-D-ribose 1-phosphate.
- alpha-D-ribose 1-phosphate reacts with 9H-xanthine, adenine, hypoxanthine.
- carbon dioxide reacts with 5-amino-1-(5-phospho-D-ribosyl)imidazole.
- adenine reacts with 2-deoxy-D-ribofuranose 1-phosphate, 5-O-phosphono-alpha-D-ribofuranosyl diphosphate.
- ADP reacts with GDP, SAICAR, dGDP.
- L-aspartic acid reacts with 5-amino-1-(5-phospho-D-ribosyl)imidazole-4-carboxylic acid, IMP.
- 5-O-phosphono-alpha-D-ribofuranosyl diphosphate reacts with 5-aminoimidazole-4-carboxamide, 9H-xanthine, L-glutamine, hypoxanthine.
- Each of IMP, guanosine 5'-monophosphate reacts with diphosphate(4-).
- 2'-deoxyadenosine reacts with phosphate(3-), phosphoric acid.
- hypoxanthine reacts with 2-deoxy-D-ribofuranose 1-phosphate.
- fumaric acid reacts with AICA ribonucleotide.
- SAICAR reacts with phosphoric acid.
- diphosphate(4-) reacts with 5-phospho-beta-D-ribosylamine, AICA ribonucleotide.
- phosphate(3-) reacts with 2'-deoxyinosine.
- 5-formamido-1-(5-phospho-D-ribosyl)imidazole-4-carboxamide reacts with 5,6,7,8-tetrahydrofolic acid.
- Found in complexes with one another: GUCY1A2, GUCY1B1 [PMID 1683630, 2466984, 14681455, 23505436].
- Found in complexes with one another: RRM1, RRM2 [PMID 14681455, 18997010, 24600515].